Graphical abstract image illustrating the mechanism of EPN3-mediated EGFR stability and its role in NSCLC development
Epsin3 promotes non-small cell lung cancer progression via modulating EGFR stability. Huiling Su, et al. Cell Biosci. 2025;15(NA). PMC11800460, F7

Graphical abstract image illustrating the mechanism of EPN3-mediated EGFR stability and its role in NSCLC development. EPN3 interacts with EGFR, inhibiting the lysosomal degradation pathway of EGFR, enhancing the membrane recycling of EGFR and increasing EGFR stability and downstream signalling activity, thereby promoting the progression of NSCLC

Candidate Homo sapiens genes, from OCR of the figure and alias matching: EGF, EPN3, EGFR
